Possible Homo sapiens genes, matched automatically to the figure's text: BID, BAD, CASP9

Caption: A generalized overview of the regulation of apoptosis by sphingolipids. Sphingolipids have direct effects on mitochondrial function. Ceramide (Cer) assembles channels in the outer membrane of mitochondria to promote the release of cytochrome c (cyt c) for caspase-9 activation. Dihydroceramide (dHCer) inhibits ceramide channel formation. Similarly, the ganglioside GD3 permeabilizes mitochondria in a ROS and calcium-dependent manner. Additionally, Cer directly inhibits mitochondrial complex III to generate ROS. Cer promotes Bax activation and recruitment to the mitochondria through the PP2A-dependent dephosphorylation of Bax and formation of mitochondrial ceramide-rich macrodomains (MCRMs). Furthermore, mitochondrial Cer is metabolized to S1P and hexadecenal (hex), which directly activate Bax and Bak, respectively. i) Lysosomal effects. Cer directly binds and activates the lysosomal protease cathepsin D to enhance Bid cleavage and induction of the mitochondrial pathway of apoptosis. At low to moderate concentrations, sphingosine (Sph) becomes protonated and trapped within lysosomes, leading to lysosomal membrane permeabilization (LMP) and cleavage of Bid for the induction of apoptosis. ii) Bcl-2 family. Sph downregulates antiapoptotic Bcl-2 and Bcl-xL to promote apoptosis. Cer activates PP1 and PP2A to regulate the alternative splicing of apoptosis-promoting variants Bcl-xS and Caspase-9 and inhibit the antiapoptotic effects of Bcl-2, respectively. iii) Kinase signaling. Cer directly activates protein kinase C ζ (PKCζ), which mediates the activation of JNK and inhibition of Akt to promote apoptosis. S1P suppresses Cer-mediated activation of JNK and activates pro-survival Akt/mTORC1, MAPK/ERK, and NF-κB signaling pathways through cell surface receptors. Sph-induced apoptosis is characterized by suppression of MAPK/ERK signaling, while gangliosides enhance apoptosis through the inhibition of NF-κB.
Paper: Sphingolipids: regulators of crosstalk between apoptosis and autophagy. Megan M. Young, et al. J Lipid Res. 2013 Jan;54(1):5-19. PMC3520539, Fig. 1
Pathway figure: Generalized overview of the regulation of apoptosis by sphingolipids
